A biochemical reaction

Equation:
Zeaxanthin + 2 Oxygen <=> Crocetin dialdehyde + 2 (3S)-3-Hydroxycyclocitral

Compounds:
* Oxygen (C00007, O2)
* Zeaxanthin (C06098, C40H56O2)
* Crocetin dialdehyde (C19730, C20H24O2)
* (3S)-3-Hydroxycyclocitral (C19731, C10H16O2)

Substrate-product pairs:
* Zeaxanthin / Crocetin dialdehyde (RC02574)
* Zeaxanthin / (3S)-3-Hydroxycyclocitral (RC02575)

This reaction is zeaxanthin:oxygen 7',8'-oxidoreductase (bond-cleaving).
KEGG reaction R09603

Enzymes:
* 1.14.99.43 Transferred to (EC 1.13.11.84)

Comment:
* multi-step reaction (see R10843+R10844)

Cross-references:
* RHEA: 26400
